Organism: Homo sapiens

Complexes listed under this subunit:
1. [this subunit] x12 [PDB; PDB:8j73]

Subunit: MCCC2